Pathway figure: Organization of the thaxtomin biosynthetic gene cluster in Streptomyces scabies 87.22
Paper: TxtH is a key component of the thaxtomin biosynthetic machinery in the potato common scab pathogen Streptomyces scabies . Yuting Li, et al. Mol Plant Pathol. 2019 Oct;20(10):1379-1393. PMC6792134, Figure 1

Caption: (A) Organization of the thaxtomin biosynthetic gene cluster in Streptomyces scabies 87.22. The block arrows represent the genes within the cluster, and the direction of each arrow indicates the direction of transcription. Biosynthetic genes txtA, txtB, txtC, txtD and txtE are represented in black, the regulatory gene txtR is grey, and the MbtH‐like protein (MLP)‐encoding txtH gene is orange. (B) The proposed biosynthetic pathway of thaxtomin A in S. scabies 87.22.
